2-GDP-[(2S,3S,6R)-5-amino-6-methyl-3,6-dihydro-2H-pyran-3-ol] (cpd34903) in ModelSEED biochemistry

formula C16H22N6O13P2, charge -2, mass 568.33; SMILES C[C@H]1O[C@H](OP(=O)([O-])OP(=O)([O-])OC[C@H]2O[C@@H](n3cnc4c(=O)[nH]c(N)nc43)[C@H](O)[C@@H]2O)[C@@H](O)CC1=N; InChIKey CWINBXDYHKMJMR-FFJBUIDMSA-L

Synonyms: 2-GDP-(2S,3S,6R)-3-hydroxy-5-amino-6-methyl-3,6-dihydro-2H-pyran; GDP-(2S,3S,6R)-3-hydroxy-5-amino-6-methyl-3,6-dihydro-2H-pyran(2-)

MetaCyc CPD-16407; ChEBI 131636

Formed in:
- L-Glutamate + GDP-4-dehydro-D-rhamnose => H2O + 2-Oxoglutarate + H+ + 2-GDP-[(2S,3S,6R)-5-amino-6-methyl-3,6-dihydro-2H-pyran-3-ol] (rxn41620)
Consumed in:
- 2-GDP-[(2S,3S,6R)-5-amino-6-methyl-3,6-dihydro-2H-pyran-3-ol] <=> 2-GDP-[(2S,3S,6R)-5-imino-6-methyloxan-3-ol] (rxn46571)